Kinetic measurements of one enzymatic reaction
Homo sapiens: arachidonate 12-lipoxygenase (EC 1.13.11.31).
  - forward direction; rate law Competitive inhibition; recombinant; pH 7.5, 22 °C; concentration(Arachidonate) 0 to 2e-06 M, concentration(unknown compound) 2e-09 M, kcat 2.89 ± 0.05 s^-1, Ki(11-Thialinoleic acid) 2.8e-06 ± 2e-07 M, concentration(11-Thialinoleic acid) 0 to 1e-05 M, Km(Arachidonate) 2.5e-07 ± 2e-08 M, concentration((9Z,11E)-(13S)-13-Hydroperoxyoctadeca-9,11-dienoate) 1.6e-05 M
  - forward direction; rate law Michaelis-Menten; recombinant; pH 8, 25 °C; concentration(Arachidonate) 1.6e-06 to 5e-05 M, Km(Arachidonate) 1e-05 M, kcat 4.167 s^-1, concentration(unknown compound) 0.0046 mg/ml, Vmax 3.333e-05 to 6.667e-05 mol s^-1 g^-1
  - forward direction; rate law Michaelis-Menten; recombinant; pH 7.4, 37 °C; concentration(Arachidonate) 4e-06 to 6.5e-05 M, concentration(unknown compound) 0.01 mg/ml, Vmax 1.762e-05 ± 3.417e-07 mol s^-1 g^-1, Km(Arachidonate) 6.2e-06 ± 1.8e-06 M
Homo sapiens: arachidonate 12-lipoxygenase (EC 1.13.11.31), ALOX15 (P16050). Source: Isotope sensitive branching and kinetic isotope effects in the reaction of deuterated arachidonic acids with human 12- and 15-lipoxygenases (PMID 18547056).
  - forward direction; tissue reticulocyte; activated by 13-HPODE; rate law Michaelis-Menten; recombinant; pH 7.5, 25 °C; concentration(Arachidonate) 1e-06 to 1.5e-05 M, kcat 2.49 ± 0.08 s^-1, concentration(unknown compound) 2e-08 M, Km(Arachidonate) 2.5e-06 ± 2e-07 M, concentration(13-HPODE) 8e-06 M
Homo sapiens: arachidonate 12-lipoxygenase (EC 1.13.11.31), ALOX12 (P18054). Source: Human platelet 12-lipoxygenase, new findings about its activity, membrane binding and low-resolution structure (PMID 18155727).
  - forward direction; tissue platelet; rate law Substrate inhibition; recombinant; pH 8, 22 °C; Km(Arachidonate) 5.833e-06 mol s^-1 g^-1, Vmax 3e-06 M, concentration(Arachidonate) 0 to 6.5e-05 M, concentration(unknown compound) 6.6e-08 to 1.32e-07 M
Homo sapiens: arachidonate 12-lipoxygenase (EC 1.13.11.31), ALOX12 (P18054). Source: Catalytic properties of human platelet 12-lipoxygenase as compared with the enzymes of other origins (PMID 1851637).
  - forward direction; tissue platelet; pH 7, 37 °C; Km(Arachidonate) 8e-06 M
Homo sapiens: arachidonate 12-lipoxygenase (EC 1.13.11.31), ALOX12 (P18054). Source: Synthesis of 11-thialinoleic acid and 14-thialinoleic acid, inhibitors of soybean and human lipoxygenases (PMID 18972057).
  - forward direction; inhibited by 11-Thialinoleic acid; rate law Competitive inhibition; recombinant; pH 7.5, 22 °C; concentration(unknown compound) 2e-09 M, concentration(11-Thialinoleic acid) 0 to 7.5e-06 M, kcat 3.76 ± 0.08 s^-1, Ki(11-Thialinoleic acid) 2.6e-06 ± 2e-07 M, concentration(Arachidonate) 0 to 1.6e-06 M, Km(Arachidonate) 2.7e-07 ± 3e-08 M
Sus scrofa: arachidonate 12-lipoxygenase (EC 1.13.11.31), ALOX15 (P16469). Source: RBx 7,796: A novel inhibitor of 5-lipoxygenase (PMID 17039282).
  - forward direction; tissue leukocyte; inhibited by Zileuton; concentration(Arachidonic acid) 2.7e-05 M, IC50(Zileuton) 5.6e-05 M, concentration(Zileuton) 1e-05 M, concentration(Enzyme) 0.0008834 katal l^-1

Reaction: O2 + Arachidonate <-> 12-HPETE (SABIO-RK)